MNXR96685: Choline phosphate phosphatase

Reaction: phosphocholine + H2O = choline + phosphate
Mass and charge balanced.
EC numbers: 3.1.3.2 (acid phosphatase); 3.1.3.75 (phosphoethanolamine/phosphocholine phosphatase)

The same reaction in each source database:
- BiGG CHLP (Choline phosphate phosphatase): Choline C5H14NO + Phosphate = H2O H2O + Choline phosphate C5H13NO4P
- KEGG R06871 (phosphocholine phosphohydrolase): Choline phosphate + H2O <=> Choline + Orthophosphate
- MetaCyc RXN-5647: phosphocholine + H2O => choline + phosphate
- Rhea 10492: phosphocholine + H2O = choline + phosphate
- SABIO-RK 6446: H2O + Choline phosphate = Phosphate + Choline
- ModelSEED rxn04684 (Phosphocholine phosphohydrolase; 3X11A; PHOSPHO1; R06871; phosphoethanolamine phosphohydrolase; phosphoethanolamine/phosphocholine phosphatase): H2O + Phosphocholine = Phosphate + Choline
- ModelSEED rxn30859 (RXN-5647; 3X11A; PHOSPHO1; Phosphocholine phosphohydrolase; phosphoethanolamine phosphohydrolase; phosphoethanolamine/phosphocholine phosphatase; reac_832): H2O + Phosphocholine = Phosphate + Choline
- VMH CHLP: Water + choline phosphate(1-) => hydrogenphosphate + Choline
